Pathway: tetrahydrofolate biosynthesis
Organism: Haemophilus influenzae (strain ATCC 51907 / DSM 11121 / KW20 / Rd)

Class: Cofactor biosynthesis

Sub-pathway: 2-amino-4-hydroxy-6-hydroxymethyl-7,8-dihydropteridine diphosphate from 7,8-dihydroneopterin triphosphate
Step 3 of 4: Dihydroneopterin aldolase, gene folB (HI_0265), UniProt P46362, EC 4.1.2.25, 5.1.99.8
  7,8-dihydroneopterin = 6-hydroxymethyl-7,8-dihydropterin + glycolaldehyde [RHEA:10540] PMID:9651328
  7,8-dihydroneopterin = 7,8-dihydromonapterin [RHEA:45328] PMID:9651328
  Function: Catalyzes the conversion of 7,8-dihydroneopterin to 6-hydroxymethyl-7,8-dihydropterin. Can use L-threo-dihydroneopterin and D-erythro-dihydroneopterin as substrates for the formation of 6-hydroxymethyldihydropterin, but it can also catalyze the epimerization of carbon 2' of dihydroneopterin to dihydromonapterin.
Step 4 of 4: 2-amino-4-hydroxy-6-hydroxymethyldihydropteridine pyrophosphokinase, gene folK (HI_0064), UniProt P43777, EC 2.7.6.3
  6-hydroxymethyl-7,8-dihydropterin + ATP = (7,8-dihydropterin-6-yl)methyl diphosphate + AMP + H(+) [RHEA:11412]
  Evidence for the pathway: by similarity

Sub-pathway: 7,8-dihydrofolate from 2-amino-4-hydroxy-6-hydroxymethyl-7,8-dihydropteridine diphosphate and 4-aminobenzoate
Step 1 of 2: Dihydropteroate synthase, gene folP-A (HI_1336), UniProt P43776, EC 2.5.1.15
  (7,8-dihydropterin-6-yl)methyl diphosphate + 4-aminobenzoate = 7,8-dihydropteroate + diphosphate [RHEA:19949]
  Cofactors: Mg(2+)
Step 2 of 2: Dihydrofolate synthase/folylpolyglutamate synthase, gene folC (HI_1261), UniProt P43775, EC 6.3.2.12, 6.3.2.17
  7,8-dihydropteroate + L-glutamate + ATP = 7,8-dihydrofolate + ADP + phosphate + H(+) [RHEA:23584]
  (6S)-5,6,7,8-tetrahydrofolyl-(gamma-L-Glu)(n) + L-glutamate + ATP = (6S)-5,6,7,8-tetrahydrofolyl-(gamma-L-Glu)(n+1) + ADP + phosphate + H(+) [RHEA:10580]
  10-formyltetrahydrofolyl-(gamma-L-Glu)(n) + L-glutamate + ATP = 10-formyltetrahydrofolyl-(gamma-L-Glu)(n+1) + ADP + phosphate + H(+) [RHEA:51904]
  (6R)-5,10-methylenetetrahydrofolyl-(gamma-L-Glu)(n) + L-glutamate + ATP = (6R)-5,10-methylenetetrahydrofolyl-(gamma-L-Glu)(n+1) + ADP + phosphate + H(+) [RHEA:51912]
  Cofactors: Mg(2+)
  Function: Functions in two distinct reactions of the de novo folate biosynthetic pathway. Catalyzes the addition of a glutamate residue to dihydropteroate (7,8-dihydropteroate or H2Pte) to form dihydrofolate (7,8-dihydrofolate monoglutamate or H2Pte-Glu). Also catalyzes successive additions of L-glutamate to tetrahydrofolate or 10-formyltetrahydrofolate or 5,10-methylenetetrahydrofolate, leading to folylpolyglutamate derivatives.
  Evidence for the pathway: by similarity

Sub-pathway: 5,6,7,8-tetrahydrofolate from 7,8-dihydrofolate
Step 1 of 1: Dihydrofolate reductase, gene folA (HI_0899), UniProt P43791, EC 1.5.1.3
  (6S)-5,6,7,8-tetrahydrofolate + NADP(+) = 7,8-dihydrofolate + NADPH + H(+) [RHEA:15009]
  Function: Key enzyme in folate metabolism. Catalyzes an essential reaction for de novo glycine and purine synthesis, and for DNA precursor synthesis (By similarity).
